Relations of Homo sapiens 1-hydroxy-5-(methylthio)-3-oxopent-1-en-2-olate in HumanCyc, through Pathway Commons
The pairs below are inferred automatically from reactions and complexes. Any citations are for those, not for the pair itself.

1-hydroxy-5-(methylthio)-3-oxopent-1-en-2-olate is produced from 5-(methylsulfanyl)-2,3-dioxopentyl phosphate(2-) [PMID 15843022].